Pathway figure: The heme biosynthetic pathway
Paper: Liver disease and erythropoietic protoporphyria: A concise review. María José Casanova-González, et al. World J Gastroenterol. 2010 Sep 28;16(36):4526-4531. PMC2945483, F1

Caption: The heme biosynthetic pathway. In erythropoietic protoporphyria there is a deficiency in the activity of ferrochelatase which catalyzes the insertion of the ferrous iron into the protoporphyrin IX ring to form heme.
